L-serine biosynthesis in Methanothermobacter thermautotrophicus (strain ATCC 29096 / DSM 1053 / JCM 10044 / NBRC 100330 / Delta H) (Methanobacterium thermoautotrophicum)

Class: Amino-acid biosynthesis

Sub-pathway: L-serine from 3-phospho-D-glycerate
Step 1 of 3: D-3-phosphoglycerate dehydrogenase, gene serA (MTH_970), UniProt O27051, EC 1.1.1.95
  (2R)-3-phosphoglycerate + NAD(+) = 3-phosphooxypyruvate + NADH + H(+) [RHEA:12641]
